iECB_1328: Tyrosine metabolism
Organism: Escherichia coli B str. REL606
1 reaction and 1 gene.

1. 2-oxo-hept-3-ene-1,7-dioate hydratase, EC 4.2.1.-
   2-Oxohept-3-ene-1,7-dioate + H2O => 2,4-Dihydroxyhept-2-enedioate  (cytosol)
   Genes: hpaH [ECB_04226]
   KEGG R04132; MetaNetX MNXR143260